ModelSEED biochemistry: EC 1.1.1 (part 1 of 21)

2397 reactions.

rxn00354 | UDP-D-galactose:NAD+ 6-oxidoreductase | H2O + 2 NAD + UDP-galactose <=> 2 NADH + 3 H+ + UDPgalacturonate | EC 1.1.1.-; KEGG R00501; also called UDP-alpha-D-galactose:NAD+ 6-oxidoreductase
rxn00763 | Glycerol:NAD+ oxidoreductase | NADH + H+ + D-Glyceraldehyde => NAD + Glycerol | EC 1.1.1.-, 1.1.1.1, 1.1.1.21, 1.1.1.72; dG'0 -10.6 +/- 0.6 kcal/mol (eQuilibrator); KEGG R01036; MetaCyc RXN-11709; BiGG ALCD19; Rhea 30027, 30028, 30029, 30030; also called Aldose reductase; Polyol dehydrogenase (NADP+); alcohol dehydrogenase (glycerol); glyceraldehyde reductase
rxn01685 | Acetoin:NAD+ oxidoreductase | NAD + ACTN <=> NADH + H+ + DTYL | EC 1.1.1.-, 1.1.1.304, 1.1.1.5; dG'0 6.4 +/- 0.3 kcal/mol (eQuilibrator); KEGG R02343, R09078; MetaCyc ACETOINDEHYDROG-RXN, RXN-11032; Rhea 27286, 27287, 27288, 27289; also called (S)-acetoin dehydrogenase; (S)-acetoin:NAD+ oxidoreductase; diacetyl reductase; diacetyl reductase (acetoin reductase)
rxn01832 | R02528 | NADPH + H+ + 2-Oxopropanal <=> NADP + Acetol | EC 1.1.1.-; dG'0 -6.5 +/- 0.5 kcal/mol (eQuilibrator); KEGG R02528; MetaCyc RXN0-4281; BiGG ALR2; Rhea 27986, 27987, 27988, 27989; also called aldose reductase (methylglyoxal)
rxn02034 | Cortisol:NAD+ 11-oxidoreductase | NAD + Cortisol <=> NADH + H+ + Cortisone | EC 1.1.1.-; dG'0 2.2 +/- 0.4 kcal/mol (eQuilibrator); KEGG R02834; Rhea 50208, 50209, 50210, 50211
rxn02035 | Cortisol:NADP+ 11-oxidoreductase | NADP + Cortisol <=> NADPH + H+ + Cortisone | EC 1.1.1.-, 1.1.1.146; dG'0 2.2 +/- 0.4 kcal/mol (eQuilibrator); KEGG R02836; MetaCyc RXN-12085; Rhea 68616, 68617, 68618, 68619
rxn02049 | R02856 | NADP + ACTN <=> NADPH + H+ + DTYL | EC 1.1.1.-, 1.1.1.5; dG'0 6.4 +/- 0.3 kcal/mol (eQuilibrator); KEGG R02856; MetaCyc ACETOINDEHYDROG-A-RXN; Rhea 35607, 35608, 35609, 35610; also called acetoin:NADP+ oxidoreductase
rxn02137 | dTDP-D-glucose dehydrogenase, plant | H2O + 2 NADP + dTDPglucose <=> 2 NADPH + 3 H+ + dTDP-D-glucuronate | EC 1.1.1.-; KEGG R02983
rxn02233 | rxn02233 | NADP + beta D-Galactose <=> NADPH + H+ + 3-Keto-beta-D-galactose | EC 1.1.1.-; dG'0 2.2 +/- 0.4 kcal/mol (eQuilibrator)
rxn02313 | R03234 | NADPH + H+ + L-Sorbose 1P <=> NADP + D-glucitol 6-phosphate | EC 1.1.1.-; dG'0 -7.1 +/- 0.6 kcal/mol (eQuilibrator); KEGG R03234; MetaCyc R262-RXN
rxn02377 | UDP-N-acetyl-D-mannosamine:NAD+ 1-oxidoreductase | H2O + 2 NAD + UDP-N-acetyl-D-mannosamine <=> 2 NADH + 3 H+ + UDP-N-acetyl-D-mannosaminouronate | EC 1.1.1.-, 1.1.1.336; dG'0 -2.5 +/- 0.6 kcal/mol (eQuilibrator); KEGG R03317; BiGG UACMAMO; also called UDP-N-acetyl-D-mannosamine oxidoreductase; UDP-N-acetyl-alpha-D-mannosamine:NAD+ 6-oxidoreductase
rxn02527 | R03544 | NADH + H+ + Butanal <=> NAD + n-Butanol | EC 1.1.1.-; dG'0 -3.7 +/- 0.0 kcal/mol (openTECR); KEGG R03544; MetaCyc ALCOHOL-DEHYDROGENASE-NADP+-RXN, ENZRXN-161-RXN, RXN-161; Rhea 33199, 33200, 33201, 33202
rxn02528 | R03545 | NADPH + H+ + Butanal <=> NADP + n-Butanol | EC 1.1.1.-; dG'0 -6.8 +/- 0.6 kcal/mol (eQuilibrator); KEGG R03545; MetaCyc ALCOHOL-DEHYDROGENASE-NADP+-RXN, ENZRXN-201-RXN; Rhea 64708, 64709, 64710, 64711
rxn02689 | R03792 | NAD + (S)-Mandelate <=> NADH + H+ + Benzoylformate | EC 1.1.1.-; dG'0 6.4 +/- 0.3 kcal/mol (eQuilibrator); KEGG R03792
rxn02717 | Corticosterone:NAD+ 11-oxidoreductase | NAD + Corticosterone <=> NADH + H+ + 11-Dehydrocorticosterone | EC 1.1.1.-; dG'0 2.2 +/- 0.4 kcal/mol (eQuilibrator); KEGG R03847
rxn02735 | UDP-L-rhamnose:NADP+ 4-oxidoreductase (3,5-epimerizing) | NADPH + H+ + UDP-4-oxo-6-deoxy-D-glucose <=> NADP + UDP-L-rhamnose | EC 1.1.1.-; dG'0 -2.2 +/- 0.4 kcal/mol (eQuilibrator); KEGG R03879; MetaCyc RXN-5481
rxn02893 | R04142 | H2O + NAD + 2-Oxo-6-acetamidocaproate => NADH + CO2 + H+ + 5-Acetamidopentanoate | EC 1.1.1.-, 1.2.4.-; KEGG R04142; MetaCyc KETAMID-RXN; Rhea 42508, 42509, 42510, 42511
rxn03368 | 3-hydroxypropionyl-CoA:NADP+ oxidoreductase | NADPH + H+ + 3-Oxopropionyl-CoA <=> NADP + 3-Hydroxypropanoyl-CoA | EC 1.1.1.-; dG'0 -6.9 +/- 0.3 kcal/mol (eQuilibrator); KEGG R04919; MetaCyc RXN-22218
rxn03653 | R05351 | NAD + CoA + Ethylene oxide <=> NADH + Acetyl-CoA + H+ | EC 1.1.1.-; KEGG R05351
rxn03856 | Galactitol-1-phosphate:NAD oxidoreductase | NAD + Galactitol 1-phosphate <=> NADH + H+ + D-Tagatose 6-phosphate | EC 1.1.1.-, 1.1.1.251; dG'0 0.1 +/- 1.7 kcal/mol (openTECR); KEGG R05571; MetaCyc GALACTITOLPDEHYD-RXN; BiGG GLTPD; also called Galactitol-1-phosphate dehydrogenase
rxn03863 | R05581 | NAD + 6-Hydroxycyclohex-1-enecarbonyl-CoA <=> NADH + H+ + 6-Ketoxycyclohex-1-ene-1-carboxyl-CoA | EC 1.1.1.-, 1.1.1.368; dG'0 4.6 +/- 0.7 kcal/mol (eQuilibrator); KEGG R05581; MetaCyc HADTHAUERA-RXN; Rhea 18265, 18266, 18267, 18268; also called 6-hydroxycyclohex-1-ene-1-carbonyl-CoA:NAD+ 6-oxidoreductase
rxn03864 | R05582 | NAD + 2-Hydroxycyclohexane-1-carboxyl-CoA <=> NADH + H+ + 2-Oxocyclohexane-1-carbonyl-CoA | EC 1.1.1.-; dG'0 2.2 +/- 0.4 kcal/mol (eQuilibrator); KEGG R05582; MetaCyc R267-RXN
rxn04298 | dTDP-L-mycarose:NADP+ 4-oxidoreductase | NADPH + H+ + dTDP-3-methyl-4-oxo-2,6-dideoxy-L-glucose <=> NADP + dTDP-L-mycarose | EC 1.1.1.-; KEGG R06436
rxn04510 | auramycinone:NADP+ 7-oxidoreductase | Auramycinone => 2 H+ + Auraviketone | EC 1.1.1.-; dG'0 -11.3 +/- 0.6 kcal/mol (eQuilibrator); KEGG R06677; not balanced as written (CI:-2)
rxn04514 | aklavinone:NADP+ 7-oxidoreductase | Aklavinone => 2 H+ + Aklaviketone | EC 1.1.1.-; dG'0 -11.3 +/- 0.6 kcal/mol (eQuilibrator); KEGG R06682; not balanced as written (CI:-2)
rxn04662 | shikimate:NAD+ 3-oxidoreductase | NAD + Shikimate <=> NADH + H+ + 3-Dehydroshikimate | EC 1.1.1.-, 1.1.1.282; dG'0 3.6 +/- 0.4 kcal/mol (eQuilibrator); KEGG R06847; MetaCyc RXN-11174, RXN-7968; Rhea 17741, 17742, 17743, 17744
rxn04700 | R06891 | NAD + 1-(4'-Hydroxyphenyl)ethanol <=> NADH + H+ + 4'-Hydroxyacetophenone | EC 1.1.1.-; dG'0 6.2 +/- 0.3 kcal/mol (eQuilibrator); KEGG R06891
rxn04703 | R06894 | H2O + 2 NAD + UDP-N-acetyl-D-galactosamine <=> 2 NADH + 3 H+ + UDP-N-acetyl-D-galactosaminuronic acid | EC 1.1.1.-; dG'0 -1.9 +/- 0.6 kcal/mol (eQuilibrator); KEGG R06894; BiGG UAGDH; also called UDP-N-acetyl-D-galactosamine dehydrogenase
rxn05360 | 4-methyl-3-oxo-hexanoyl-ACP:NADP+ oxidoreductase | NADPH + H+ + 4-methyl-3-oxo-hexanoyl-ACP <=> NADP + 4-methyl-3-hydroxy-hexanoyl-ACP | EC 1.1.1.0
rxn05364 | 6-methyl-3-oxo-octanoyl-ACP:NADP+ oxidoreductase | NADPH + H+ + 6-methyl-3-oxo-octanoyl-ACP <=> NADP + 6-methyl-3-hydroxy-octanoyl-ACP | EC 1.1.1.0
rxn05368 | 8-methyl-3-oxo-decanoyl-ACP:NADP+ oxidoreductase | NADPH + H+ + 8-methyl-3-oxo-decanoyl-ACP <=> NADP + 8-methyl-3-hydroxy-decanoyl-ACP | EC 1.1.1.0
rxn05372 | 10-methyl-3-oxo-dodecanoyl-ACP:NADP+ oxidoreductase | NADPH + H+ + 10-methyl-3-oxo-dodecanoyl-ACP <=> NADP + 10-methyl-3-hydroxy-dodecanoyl-ACP | EC 1.1.1.0
rxn05376 | 12-methyl-3-oxo-tetra-decanoyl-ACP:NADP+ oxidoreductase | NADPH + H+ + 12-methyl-3-oxo-tetra-decanoyl-ACP <=> NADP + 12-methyl-3-hydroxy-tetra-decanoyl-ACP | EC 1.1.1.0
rxn05380 | 14-methyl-3-oxo-hexa-decanoyl-ACP:NADP+ oxidoreductase | NADPH + H+ + 14-methyl-3-oxo-hexa-decanoyl-ACP <=> NADP + 14-methyl-3-hydroxy-hexa-decanoyl-ACP | EC 1.1.1.0
rxn05385 | 5-methyl-3-oxo-hexanoyl-ACP:NADP+ oxidoreductase | NADPH + H+ + 5-methyl-3-oxo-hexanoyl-ACP <=> NADP + 5-methyl-3-hydroxy-hexanoyl-ACP | EC 1.1.1.0
rxn05389 | 7-methyl-3-oxo-octanoyl-ACP:NADP+ oxidoreductase | NADPH + H+ + 7-methyl-3-oxo-octanoyl-ACP <=> NADP + 7-methyl-3-hydroxy-octanoyl-ACP | EC 1.1.1.0
rxn05393 | 9-methyl-3-oxo-decanoyl-ACP:NADP+ oxidoreductase | NADPH + H+ + 9-methyl-3-oxo-decanoyl-ACP <=> NADP + 9-methyl-3-hydroxy-decanoyl-ACP | EC 1.1.1.0
rxn05397 | 11-methyl-3-oxo-dodecanoyl-ACP:NADP+ oxidoreductase | NADPH + H+ + 11-methyl-3-oxo-dodecanoyl-ACP <=> NADP + 11-methyl-3-hydroxy-dodecanoyl-ACP | EC 1.1.1.0
rxn05401 | 13-methyl-3-oxo-tetra-decanoyl-ACP:NADP+ oxidoreductase | NADPH + H+ + 13-methyl-3-oxo-tetra-decanoyl-ACP <=> NADP + 13-methyl-3-hydroxy-tetra-decanoyl-ACP | EC 1.1.1.0
rxn05405 | 15-methyl-3-oxo-hexa-decanoyl-ACP:NADP+ oxidoreductase | NADPH + H+ + 15-methyl-3-oxo-hexa-decanoyl-ACP <=> NADP + 15-methyl-3-hydroxy-hexa-decanoyl-ACP | EC 1.1.1.0
rxn05410 | 4-methyl-3-oxo-pentanoyl-ACP:NADP+ oxidoreductase | NADPH + H+ + 4-methyl-3-oxo-pentanoyl-ACP <=> NADP + 4-methyl-3-hydroxy-pentanoyl-ACP | EC 1.1.1.0
rxn05414 | 6-methyl-3-oxo-heptanoyl-ACP:NADP+ oxidoreductase | NADPH + H+ + 6-methyl-3-oxo-heptanoyl-ACP <=> NADP + 6-methyl-3-hydroxy-heptanoyl-ACP | EC 1.1.1.0
rxn05418 | 8-methyl-3-oxo-nonanoyl-ACP:NADP+ oxidoreductase | NADPH + H+ + 8-methyl-3-oxo-nonanoyl-ACP <=> NADP + 8-methyl-3-hydroxy-nonanoyl-ACP | EC 1.1.1.0
rxn05422 | 10-methyl-3-oxo-undecanoyl-ACP:NADP+ oxidoreductase | NADPH + H+ + 10-methyl-3-oxo-undecanoyl-ACP <=> NADP + 10-methyl-3-hydroxy-undecanoyl-ACP | EC 1.1.1.0
rxn05426 | 12-methyl-3-oxo-tridecanoyl-ACP:NADP+ oxidoreductase | NADPH + H+ + 12-methyl-3-oxo-tridecanoyl-ACP <=> NADP + 12-methyl-3-hydroxy-tridecanoyl-ACP | EC 1.1.1.0
rxn05430 | 14-methyl-3-oxo-pentadecanoyl-ACP:NADP+ oxidoreductase | NADPH + H+ + 14-methyl-3-oxo-pentadecanoyl-ACP <=> NADP + 14-methyl-3-hydroxy-pentadecanoyl-ACP | EC 1.1.1.0
rxn05461 | 3-Hydroxyoctodecanoyl-ACP:NADP+ oxidoreductase | NADPH + H+ + 3-Oxooctodecanoyl-ACP <=> NADP + 3-Hydroxyoctodecanoyl-ACP | EC 1.1.1.0
rxn06037 | (3S)-3-Hydroxyacyl-CoA:NAD+ oxidoreductase | NAD + (S)-3-Hydroxyacyl-CoA <=> NADH + H+ + 3-Oxoacyl-CoA | EC 1.1.1.-, 1.1.1.211, 1.1.1.35; KEGG R01778; BiGG HACDp; Rhea 52656, 52657, 52658, 52659
rxn06315 | KETOGAL-DEHYDROXY-RXN.c | NADPH + beta D-Galactose => NADP + 3 H+ + 3-Keto-beta-D-galactose | EC 1.1.1.-; dG'0 -24.8 +/- 0.8 kcal/mol (eQuilibrator); MetaCyc KETOGAL-DEHYDROXY-RXN; not balanced as written (CI:4)
rxn06670 | R04375 | NAD + 2-Dehydro-3-deoxy-D-pentonate <=> NADH + H+ + (4S)-5-Hydroxy-2,4-dioxopentanoate | EC 1.1.1.-; dG'0 7.5 +/- 0.7 kcal/mol (eQuilibrator); KEGG R04375; MetaCyc RXN-22813; also called D-KDP 4-dehydrogenase
rxn07132 | R06642 | NADH + H+ + 18-Carbamoyl-3,5,7,9,11,13,15,17-octaoxo-octadecanoyl-[acp] <=> NAD + 18-Carbamoyl-9-hydroxy-3,5,7,11,13,15,17-octaoxo-octadecanoyl-[acp] | EC 1.1.1.-; KEGG R06642
rxn07491 | R07676 | NADP + L-Galactonate <=> NADPH + H+ + D-Galacturonate | EC 1.1.1.-, 1.1.1.365; dG'0 5.4 +/- 0.4 kcal/mol (eQuilibrator); KEGG R07676; MetaCyc RXN-11151; Rhea 26345, 26346, 26347, 26348; also called D-galactonate reductase; L-galactonate:NADP+ oxidoreductase
rxn07573 | R07759 | NADPH + H+ + 3-Oxostearoyl-CoA <=> NADP + 3-Hydroxystearoyl-CoA | EC 1.1.1.-; dG'0 -6.3 +/- 0.3 kcal/mol (eQuilibrator); KEGG R07759; Rhea 35299, 35300, 35301, 35302
rxn07969 | RXN-12106.c.metaexp.NAD_NADH | NADH + H+ + 2-Dehydro-L-gulonate <=> NAD + L-Idonate | EC 1.1.1.-; MetaCyc RXN-12106; BiGG 2DGULRx; also called 2-dehydro-L-gulonate reductase (NADH)
rxn07970 | L-idonate:NADP+ 2-oxidoreductase | NADPH + H+ + 2-Dehydro-L-gulonate <=> NADP + L-Idonate | EC 1.1.1.-, 1.1.1.215; KEGG R08880; MetaCyc RXN-12106; BiGG 2DGULRy; also called 2-dehydro-L-gulonate reductase (NADPH)
rxn08345 | 2-dehydro-L-idonate:NADP+ 5-oxidoreductase | NADPH + H+ + 2,5-diketo-D-gluconate <=> NADP + 2-Dehydro-L-gulonate | EC 1.1.1.-, 1.1.1.274; KEGG R08878; MetaCyc RXN-12105; BiGG DKGLCNR1; also called 2,5-diketo-D-gluconate reductase
rxn08347 | 5-dehydro-D-gluconate:NADP+ 2-oxidoreductase | NADPH + H+ + 2,5-diketo-D-gluconate <=> NADP + 5-Dehydrogluconate | EC 1.1.1.-, 1.1.1.215; dG'0 -7.4 +/- 0.3 kcal/mol (eQuilibrator); KEGG R08879; MetaCyc YIAE1-RXN; BiGG DKGLCNR2y; Rhea 27634, 27635, 27636, 27637; also called 2,5-diketo-D-gluconate reductase (NADPH); 5-dehydro-D-gluconate 2-dehydrogenase
rxn11526 | R08140 | NADH + H+ + 3-Dehydroecdysone <=> NAD + 3-Epiecdysone | EC 1.1.1.-; dG'0 -2.2 +/- 0.4 kcal/mol (eQuilibrator); KEGG R08140
rxn11527 | R08141 | NADH + H+ + 3-Dehydroecdysone <=> NAD + Ecdysone | EC 1.1.1.-; dG'0 -2.2 +/- 0.4 kcal/mol (eQuilibrator); KEGG R08141; MetaCyc RXN-14683
rxn11565 | R02993 | NAD + 4-Pyridoxate <=> NADH + H+ + 5-Formyl-3-hydroxy-2-methylpyridine-4-carboxylate | EC 1.1.1.-; dG'0 6.9 +/- 0.3 kcal/mol (eQuilibrator); KEGG R02993; Rhea 63260, 63261, 63262, 63263
rxn11745 | 1-Hydroxypentane-1,2,5-tricarboxylate:NAD+ oxidoreductase (decarboxylating) | NAD + 1-Hydroxypentane-1,2,5-tricarboxylate <=> NADH + CO2 + 2-Oxopimelate | EC 1.1.1.-; KEGG R08214; MetaCyc R214-RXN; also called 1-Hydroxypentane-1,2,5-tricarboxylate:NAD+ oxidoreductase
rxn11746 | 1-Hydroxyhexane-1,2,6-tricarboxylate:NAD+ oxidoreductase (decarboxylating) | NAD + 1-Hydroxyhexane-1,2,6-tricarboxylate <=> NADH + CO2 + 2-Oxosuberate | EC 1.1.1.-; KEGG R08215; MetaCyc R218-RXN; also called 1-Hydroxyhexane-1,2,6-tricarboxylate:NAD+ oxidoreductase
rxn11890 | retinol: NADP+ oxidoreductase | NADP + Retinol <=> NADPH + H+ + Retinal | EC 1.1.1.-, 1.1.1.300; dG'0 3.9 +/- 0.5 kcal/mol (eQuilibrator); KEGG R08379; MetaCyc RXN-10841; Rhea 25033, 25034, 25035, 25036; also called NADP(H)-dependent retinol dehydrogenase/reductase; NADP-retinol dehydrogenase; PSDR1; RDH11
rxn11891 | 11-cis-retinol: NADP+ oxidoreductase | NADP + 11-cis-Retinol <=> NADPH + H+ + 11-cis-Retinal | EC 1.1.1.-; KEGG R08380; MetaCyc RXN-13363; Rhea 54912, 54913, 54914, 54915; also called 11-cis-retinol dehydrogenase
rxn11893 | 9-cis-retinol:NAD+ oxidoreductase | NAD + 9-cis-Retinol <=> NADH + H+ + 9-cis-Retinal | EC 1.1.1.-, 1.1.1.315; dG'0 0.7 +/- 1.4 kcal/mol (openTECR); KEGG R08382; MetaCyc RXN-12562; Rhea 42052, 42053, 42054, 42055
rxn11894 | R08383 | NADP + 9-cis-Retinol <=> NADPH + H+ + 9-cis-Retinal | EC 1.1.1.-; dG'0 6.9 +/- 0.3 kcal/mol (eQuilibrator); KEGG R08383; Rhea 54916, 54917, 54918, 54919
rxn12088 | R08442 | NADPH + H+ + N-Demethylnarwedine <=> NADP + Norgalanthamine | EC 1.1.1.-; KEGG R08442
rxn12191 | R08558 | NADP + Choline <=> NADPH + H+ + Betaine aldehyde | EC 1.1.1.-, 1.1.1.1; dG'0 5.8 +/- 0.4 kcal/mol (eQuilibrator); KEGG R08558; MetaCyc RXN-12582; also called choline monooxygenase (NADP)
rxn13226 | phenylacetaldehyde reductase | NADPH + H+ + alpha-Tolualdehyde <=> NADP + 2-phenylethanol | EC 1.1.1.-; dG'0 -6.9 +/- 0.3 kcal/mol (eQuilibrator); MetaCyc RXN-13536; BiGG ALCD25yi; Rhea 63736, 63737, 63738, 63739; also called aldehyde dehydrogenase (2-phenylethanol, NADP)
rxn13972 | UDP-L-rhamnose:NADP+ 4-oxidoreductase | NADPH + H+ + UDP-4-keto-rhamnose <=> NADP + UDP-L-rhamnose | EC 1.1.1.-; dG'0 -2.2 +/- 0.4 kcal/mol (eQuilibrator); KEGG R08705; MetaCyc RXN-10740; Rhea 56892, 56893, 56894, 56895; also called UDP-4-keto-rhamnose-4-keto-reductase; UDP-4-keto-rhamnose-4-keto-reductase activity
rxn13977 | 3-(4'-methylthio)butylmalate oxidoreductase (decarboxylating) | 3-(4'-Methylthio)butylmalate => CO2 + H+ + 2-Oxo-7-methylthioheptanoic acid | EC 1.1.1.-; KEGG R08629; MetaCyc RXNQT-4168; not balanced as written (CI:2)
rxn13983 | 3-(7'-methylthio)heptylmalate oxidoreductase (decarboxylating) | 3-(7'-Methylthio)heptylmalate => CO2 + H+ + 10-Methylthio-2-decanoic acid | EC 1.1.1.-; KEGG R08646; MetaCyc RXNQT-4178; not balanced as written (CI:2)
rxn13999 | CDP-abequose:NADP+ 4-oxidoreductase | NADPH + H+ + CDP-4-dehydro-3,6-dideoxy-D-glucose <=> NADP + CDP-abequose | EC 1.1.1.-, 1.1.1.341, 4.2.1.-; dG'0 -2.2 +/- 0.4 kcal/mol (eQuilibrator); KEGG R08711; MetaCyc RXN-9158; Rhea 34563, 34564, 34565, 34566
rxn14088 | 3-alkylmalate oxidoreductase (decarboxylating) | 3-Alkylmalic acid <=> CO2 + H+ + Aliphatic oxo acid | EC 1.1.1.-; KEGG R08682; not balanced as written (CI:2)
rxn14122 | 3-(5'-methylthio)pentylmalate oxidoreductase (decarboxylating) | 3-(5'-Methylthio)pentylmalate => CO2 + H+ + 8-Methylthio-2-octanoic acid | EC 1.1.1.-; KEGG R08636; MetaCyc RXNQT-4171; not balanced as written (CI:2)
rxn14172 | 3-(2'-methylthio)ethylmalate oxidoreductase (decarboxylating) | 3-(2'-Methylthio)ethylmalate => CO2 + H+ + 2-Oxo-5-methylthiopentanoic acid | EC 1.1.1.-; KEGG R08621; MetaCyc RXN-2204; not balanced as written (CI:2)
rxn14182 | 3-(3'-methylthio)propylmalate oxidoreductase (decarboxylating) | 3-(3'-Methylthio)propylmalate => CO2 + H+ + 2-Oxo-6-methylthiohexanoic acid | EC 1.1.1.-; KEGG R08625; MetaCyc RXNQT-4165; not balanced as written (CI:2)
rxn14244 | 3-(6'-methylthio)hexylmalate oxidoreductase (decarboxylating) | 3-(6'-Methylthio)hexylmalate => CO2 + H+ + 9-Methylthio-2-nonanoic acid | EC 1.1.1.-; KEGG R08642; MetaCyc RXNQT-4174; not balanced as written (CI:2)
rxn14262 | CDP-ascarylose:NAD+ 4-oxidoreductase | NADH + H+ + CDP-4-dehydro-3,6-dideoxy-D-glucose epimer <=> NAD + CDP-ascarylose | EC 1.1.1.-; dG'0 -2.2 +/- 0.4 kcal/mol (eQuilibrator); KEGG R08709; MetaCyc RXN-9161
rxn14275 | dTDP-4-oxo-2,6-dideoxy-D-glucose:NADP+ 3-oxidoreductase | NADPH + H+ + dTDP-3,4-dioxo-2,6-dideoxy-D-glucose <=> NADP + dTDP-4-oxo-2,6-dideoxy-D-glucose | EC 1.1.1.-; KEGG R05526
rxn14370 | UDP-4-dehydro-6-deoxy-glucose 3,5-epimerase | UDP-4-oxo-6-deoxy-D-glucose <=> UDP-4-keto-rhamnose | EC 1.1.1.-, 5.1.3.-; dG'0 0.0 +/- 0.0 kcal/mol (eQuilibrator); KEGG R08704; MetaCyc RXN-18332; Rhea 56888, 56889, 56890, 56891
rxn14378 | CDP-ascarylose:NADP+ 4-oxidoreductase | NADPH + H+ + CDP-4-dehydro-3,6-dideoxy-D-glucose epimer <=> NADP + CDP-ascarylose | EC 1.1.1.-; dG'0 -2.2 +/- 0.4 kcal/mol (eQuilibrator); KEGG R08710; MetaCyc RXN-9161
rxn15278 | Isocitrate:NADP+ oxidoreductase | NADP + D-threo-Isocitric acid <=> NADPH + H+ + Oxalosuccinate | EC 1.1.1.-, 1.1.1.42; dG'0 6.4 +/- 0.3 kcal/mol (eQuilibrator); KEGG R01899; MetaCyc RXN-9951; also called IDH (ambiguous); IDP; IDP1; IDP2
rxn15697 | R07676 | NADP + L-Galactonate <=> NADPH + H+ + galacturonate | EC 1.1.1.-; dG'0 4.8 +/- 0.4 kcal/mol (eQuilibrator); KEGG R07676
rxn15835 | L-idonate:NADP+ 2-oxidoreductase | NADP + L-Idonate <=> NADPH + H+ + 2-Dehydro-D-gluconate | EC 1.1.1.-, 1.1.1.215; dG'0 3.4 +/- 0.7 kcal/mol (openTECR); KEGG R08880; MetaCyc YIAE2-RXN
rxn15846 | 2-deoxy-scyllo-inosamine:NAD+ oxidoreductase | NAD + 2-Deoxy-scyllo-inosamine <=> NADH + H+ + 2-Deoxy-3-keto-scyllo-inosamine | EC 1.1.1.-, 1.1.1.329; dG'0 2.2 +/- 0.4 kcal/mol (eQuilibrator); KEGG R08892; MetaCyc RXN-13118; Rhea 33883, 33884, 33885, 33886; also called 2-deoxy-scyllo-inosamine dehydrogenase
rxn15874 | dTDP-6-deoxy-L-mannose:NADP+ 4-oxidoreductase (3,5-epimerizing) | NADP + dTDP-rhamnose <=> NADPH + H+ + dTDP-4-oxo-6-deoxy-D-glucose | EC 1.1.1.-; dG'0 5.2 +/- 0.5 kcal/mol (eQuilibrator); KEGG R08935; MetaCyc RXN-5461
rxn16098 | R09236 | NADH + 2 H+ + 2-Hydroxy-5-methylquinone <=> NAD + 2,4,5-Trihydroxytoluene | EC 1.1.1.-; KEGG R09236; MetaCyc RXN-8822
rxn16122 | R09262 | NADPH + 2 H+ + 7,9,12-Octaketide intermediate 1 <=> NADP + 7,9,12-Octaketide intermediate 2 | EC 1.1.1.-; KEGG R09262
rxn16123 | R09263 | NADPH + 2 H+ + 7,9,12-Decaketide intermediate 1 <=> NADP + 7,9,12-Decaketide intermediate 2 | EC 1.1.1.-; KEGG R09263
rxn16124 | R09264 | NADPH + 2 H+ + 7,9,12-Decaketide intermediate 4 <=> NADP + 7,9,12-Decaketide intermediate 5 | EC 1.1.1.-; KEGG R09264
rxn16141 | R09281 | NADP + 4-Hydroxybutanoate <=> NADPH + H+ + 4-Oxobutanoate | EC 1.1.1.-, 1.1.1.co, 1.2.1.16; dG'0 0.8 +/- 0.0 kcal/mol (openTECR); KEGG R09281; MetaCyc RXN-11002, RXN-6903; Rhea 26381, 26382, 26383, 26384; also called 4-hydroxybutanoate:NADP+ oxidoreductase
rxn16149 | 3-hydroxypropionate:NADP+ oxidoreductase | NADP + Hydracrylic acid <=> NADPH + H+ + 3-Oxopropanoate | EC 1.1.1.-, 1.1.1.298; dG'0 2.9 +/- 2.1 kcal/mol (dGPredictor); KEGG R09289; MetaCyc RXN-8974; Rhea 26438, 26439, 26440, 26441; also called 3-hydroxypropionate dehydrogenase (NADP+)
rxn16155 | R09306 | NADPH + H+ + Octaketide bicyclic intermediate <=> NADP + (S)-Chiral alcohol | EC 1.1.1.-; KEGG R09306; not balanced as written (MI:O:1/R:-1|CI:-1)
rxn16158 | R09309 | NADPH + H+ + Octaketide bicyclic intermediate <=> NADP + (R)-Chiral alcohol | EC 1.1.1.-; KEGG R09309; not balanced as written (MI:S:1)
rxn16170 | nogalavinone:NADP+ 7-oxidoreductase | NADPH + H+ + Nogalaviketone <=> NADP + Nogalavinone | EC 1.1.1.-; dG'0 -2.2 +/- 0.4 kcal/mol (eQuilibrator); KEGG R09329
rxn16285 | D-glucuronate:NAD+ 1-oxidoreductase | H2O + NAD + beta-D-Glucuronic acid <=> NADH + 2 H+ + Glucarate | EC 1.1.1.-, 1.1.1.203; dG'0 -6.9 +/- 0.5 kcal/mol (eQuilibrator); KEGG R09447; MetaCyc RXN-11407; also called D-glucuronate dehydrogenase
rxn16766 | (6E)-8-hydroxygeraniol:NADP+ oxidoreductase | NADP + 8-Hydroxygeraniol <=> NADPH + H+ + (6E)-8-Hydroxygeranial | EC 1.1.1.-, 1.1.1.324; dG'0 6.9 +/- 0.3 kcal/mol (eQuilibrator); KEGG R09926; MetaCyc RXN-9367; Rhea 32607, 32608, 32609, 32610
rxn16767 | (6E)-8-hydroxygeranial:NADP+ oxidoreductase | NADP + (6E)-8-Hydroxygeranial <=> NADPH + H+ + 8-Oxogeranial | EC 1.1.1.-, 1.1.1.324; dG'0 6.9 +/- 0.3 kcal/mol (eQuilibrator); KEGG R09927; MetaCyc ALCOHOL-DEHYDROGENASE-NADP+-RXN, RXN-9369; Rhea 32611, 32612, 32613, 32614
rxn16768 | (6E)-8-hydroxygeraniol:NADP+ oxidoreductase | NADP + 8-Hydroxygeraniol <=> NADPH + H+ + (6E)-8-oxogeraniol | EC 1.1.1.-, 1.1.1.324; dG'0 6.9 +/- 0.3 kcal/mol (eQuilibrator); KEGG R09928; MetaCyc RXN-9368; Rhea 32603, 32604, 32605, 32606
rxn16769 | (6E)-8-oxogeraniol:NADP+ oxidoreductase | NADP + (6E)-8-oxogeraniol <=> NADPH + H+ + 8-Oxogeranial | EC 1.1.1.-, 1.1.1.324; dG'0 6.9 +/- 0.3 kcal/mol (eQuilibrator); KEGG R09929; MetaCyc ALCOHOL-DEHYDROGENASE-NADP+-RXN, RXN-9370; Rhea 32615, 32616, 32617, 32618
rxn16800 | scyllo-inositol:NAD+ oxidoreductase | NAD + scyllo-Inositol <=> NADH + H+ + 2-Inosose | EC 1.1.1.-, 1.1.1.370; dG'0 2.2 +/- 0.4 kcal/mol (eQuilibrator); KEGG R09953; MetaCyc RXN-13779; Rhea 17613, 17614, 17615, 17616; also called iolx
rxn16801 | scyllo-inositol:NADP+ oxidoreductase | NADP + scyllo-Inositol <=> NADPH + H+ + 2-Inosose | EC 1.1.1.-, 1.1.1.371; dG'0 2.2 +/- 0.4 kcal/mol (eQuilibrator); KEGG R09954; MetaCyc RXN-14347; Rhea 39063, 39064, 39065, 39066
rxn19025 | acetoin:NADP+ oxidoreductase | NADP + ACTN <=> NADPH + H+ + DTYL | EC 1.1.1.-, 1.1.1.5; dG'0 6.4 +/- 0.3 kcal/mol (eQuilibrator); KEGG R02856; MetaCyc ACETOINDEHYDROG-A-RXN; Rhea 35607, 35608, 35609, 35610; obsolete duplicate of rxn02049
rxn19089 | RXN-12300.c | NADPH + H+ + 3-Hexenal <=> NADP + 3-Hexenol | EC 1.1.1.-; dG'0 -4.3 +/- 2.1 kcal/mol (dGPredictor); MetaCyc ALCOHOL-DEHYDROGENASE-NADP+-RXN, RXN-12300
rxn19091 | RXN-12297.c | NADPH + H+ + (E)-2-penten-1-al <=> NADP + (E)-2-pentenol | EC 1.1.1.-; dG'0 -6.9 +/- 0.3 kcal/mol (eQuilibrator); MetaCyc ALCOHOL-DEHYDROGENASE-NADP+-RXN, RXN-12297; Rhea 66448, 66449, 66450, 66451
rxn19093 | HEXANOL-RXN.c | NAD + hexanol <=> NADH + H+ + hexanal | EC 1.1.1.-; dG'0 6.9 +/- 0.3 kcal/mol (eQuilibrator); MetaCyc ALCOHOL-DEHYDROGENASE-NADP+-RXN, HEXANOL-RXN; Rhea 60972, 60973, 60974, 60975
rxn19094 | RXN-12299.c | NADPH + H+ + Leaf aldehyde <=> NADP + trans-2-hexenol | EC 1.1.1.-; dG'0 -6.9 +/- 0.3 kcal/mol (eQuilibrator); MetaCyc ALCOHOL-DEHYDROGENASE-NADP+-RXN, RXN-12299; Rhea 58424, 58425, 58426, 58427
rxn19221 | BAIAEUBSP-RXN.c | Choloyl-CoA + NAD-P-OR-NOP <=> H+ + 3-oxo-choloyl-CoA + NADH-P-OR-NOP | EC 1.1.1.-; MetaCyc BAIAEUBSP-RXN
rxn19227 | 3-hydroxybenzyl-alcohol dehydrogenase (NAD+) | NAD + 3-Hydroxybenzyl alcohol <=> NADH + H+ + 3-Hydroxybenzaldehyde | EC 1.1.1.-, 1.1.1.90; dG'0 1.1 +/- 2.1 kcal/mol (dGPredictor); MetaCyc BENZYL-ALCOHOL-DEHYDROGENASE-RXN; also called Aryl-alcohol dehydrogenase
rxn19325 | COLCYD-RXN.c | NAD + 4-carboxybenzyl alcohol <=> NADH + H+ + 4-carboxybenzaldehyde | EC 1.1.1.-, 1.1.1.M5; dG'0 6.9 +/- 0.3 kcal/mol (eQuilibrator); MetaCyc COLCYD-RXN
rxn19673 | ENZRXN-201-RXN.d | NADPH + H+ + Butanal <=> NADP + n-Butanol | EC 1.1.1.-; dG'0 -6.8 +/- 0.6 kcal/mol (eQuilibrator); KEGG R03545; MetaCyc ALCOHOL-DEHYDROGENASE-NADP+-RXN, ENZRXN-201-RXN; Rhea 64708, 64709, 64710, 64711; obsolete duplicate of rxn02528
rxn19990 | 3-ketoglucose reductase | NADP + alpha-D-Glucose <=> NADPH + H+ + 3-dehydro-alpha-D-glucose | EC 1.1.1.-; dG'0 2.2 +/- 0.4 kcal/mol (eQuilibrator); MetaCyc KETOGLUCOSE-REDUCTASE-RXN
rxn20685 | R23-RXN.c | NAD + D-threo-Isocitric acid <=> NADH + H+ + Oxalosuccinate | EC 1.1.1.-; dG'0 6.4 +/- 0.3 kcal/mol (eQuilibrator); MetaCyc R23-RXN
rxn20698 | R262-RXN.c | H+ + L-Sorbose 1P + NADH-P-OR-NOP <=> D-glucitol 6-phosphate + NAD-P-OR-NOP | EC 1.1.1.-; MetaCyc R262-RXN
rxn20738 | 5-exo-hydroxycamphor dehydrogenase | NAD + (+)-exo-5-Hydroxycamphor <=> NADH + H+ + 2,5-Diketocamphane | EC 1.1.1.-, 1.1.1.1, 1.1.1.327; dG'0 2.2 +/- 0.4 kcal/mol (eQuilibrator); KEGG R10021; MetaCyc R542-RXN; Rhea 32879, 32880, 32881, 32882; also called 5-exo-hydroxycamphor:NAD+ oxidoreductase
rxn20835 | methylglyoxal reductase (F420-dependent) | L-Lactaldehyde + Oxidized-Factor-F420 <=> 2-Oxopropanal + Reduced-Factor-F420 | EC 1.1.1.-, 1.1.98.5; MetaCyc RXN-10064
rxn21152 | NADP-retinol dehydrogenase | NADP + Retinol <=> NADPH + H+ + Retinal | EC 1.1.1.-, 1.1.1.300; dG'0 3.9 +/- 0.5 kcal/mol (eQuilibrator); KEGG R08379; MetaCyc RXN-10841; Rhea 25033, 25034, 25035, 25036; also called NADP(H)-dependent retinol dehydrogenase/reductase; PSDR1; RDH11; RDH12; obsolete duplicate of rxn11890, rxn21153, rxn33016
rxn21153 | NADP-retinol dehydrogenase | NADP + Retinol <=> NADPH + H+ + Retinal | EC 1.1.1.-, 1.1.1.300; dG'0 3.9 +/- 0.5 kcal/mol (eQuilibrator); KEGG R08379; MetaCyc RXN-10841; Rhea 25033, 25034, 25035, 25036; also called NADP(H)-dependent retinol dehydrogenase/reductase; PSDR1; RDH11; RDH12; obsolete duplicate of rxn11890, rxn21152, rxn33016
rxn21404 | RXN-11107.c | NAD + D-arabitol 5-phosphate <=> NADH + H+ + D-Ribulose5-phosphate | EC 1.1.1.-; dG'0 6.9 +/- 0.5 kcal/mol (eQuilibrator); MetaCyc RXN-11107
rxn21589 | anol synthase | NADPH + coumaryl acetate => NADP + Acetate + anol | EC 1.1.1.-; dG'0 -22.8 +/- 0.6 kcal/mol (eQuilibrator); KEGG R10289; MetaCyc RXN-11264; Rhea 36243, 36244, 36245, 36246; also called isochavicol:NADP+ oxidoreductase
rxn21788 | D-glucuronate dehydrogenase | H2O + NAD + GLUCURONATE => NADH + 2 H+ + Glucarate | EC 1.1.1.-; dG'0 -8.9 +/- 0.4 kcal/mol (eQuilibrator); MetaCyc RXN-11407
rxn21854 | 3,7,12-trioxo-5beta-cholanate dehydrogenase | NAD + Cholate <=> NADH + H+ + 3-dehydrocholate | EC 1.1.1.-; dG'0 2.2 +/- 0.4 kcal/mol (eQuilibrator); MetaCyc RXN-11471; Rhea 47524, 47525, 47526, 47527
rxn21895 | mannitol-1-phosphate dehydrogenase | D-mannitol, 1-(dihydrogenphosphate) + NAD-P-OR-NOP <=> H+ + beta-D-Fructose 6-phosphate + NADH-P-OR-NOP | EC 1.1.1.-; MetaCyc RXN-11508
rxn22066 | 1,3-dihydroxyacetone reductase | H+ + Glycerone + NADH-P-OR-NOP <=> Glycerol + NAD-P-OR-NOP | EC 1.1.1.-; MetaCyc RXN-11708
rxn22067 | glyceraldehyde reductase | H+ + CPD0-1551 + NADH-P-OR-NOP <=> Glycerol + NAD-P-OR-NOP | EC 1.1.1.-; MetaCyc RXN-11709
rxn22077 | chloroethylmalonyl-CoA dehydrogenase (decarboxylating) | NAD + chloroethylmalonyl-CoA <=> NADH + CO2 + 4-chloro-crotonyl-CoA | EC 1.1.1.-; MetaCyc RXN-11720
rxn22089 | sulfolactate dehydrogenase | Acceptor + RS-3-Sulfolactate <=> 3-Sulfopyruvate + Donor-H2 | EC 1.1.1.-; MetaCyc RXN-11738; not balanced as written (CPDFORMERROR)
rxn22232 | 3-hydroxy-5-methylhex-4-enoyl-CoA dehydrogenase | 3-Hydroxy-5-methylhex-4-enoyl-CoA + Acceptor <=> 5-Methyl-3-oxo-4-hexenoyl-CoA + Donor-H2 | EC 1.1.1.-; MetaCyc RXN-11920; not balanced as written (CPDFORMERROR)
rxn22239 | RXN-11928.c | NAD + 4alpha-carboxy-4beta,14alpha-dimethyl-9beta,19-cyclo-5alpha-ergost-24(241)-en-3beta-ol <=> NADH + CO2 + 3H,19H-cyclopropa[9,10]cyclopenta[a]phenanthrene | EC 1.1.1.-; MetaCyc RXN-11928; Rhea 59016, 59017, 59018, 59019
rxn22240 | RXN-11929.c | NADPH + H+ + 3H,19H-cyclopropa[9,10]cyclopenta[a]phenanthrene <=> NADP + Cycloeucalenol | EC 1.1.1.-; MetaCyc RXN-11929
rxn22244 | RXN-11933.c | NAD + 4alpha-carboxy-ergosta-7,24(241)-dien-3beta-ol <=> NADH + CO2 + episterone | EC 1.1.1.-; MetaCyc RXN-11933
rxn22245 | RXN-11934.c | NADPH + H+ + episterone <=> NADP + Episterol | EC 1.1.1.-; dG'0 -2.2 +/- 0.4 kcal/mol (eQuilibrator); MetaCyc RXN-11934
rxn22249 | RXN-11938.c | NAD + 4alpha-carboxy-stigmasta-7,24(241)-dien-3beta-ol <=> NADH + CO2 + 5alpha-stigmasta-7,Z-24(28)-dien-3-one | EC 1.1.1.-; MetaCyc RXN-11938
rxn22250 | RXN-11939.c | NADPH + H+ + 5alpha-stigmasta-7,Z-24(28)-dien-3-one <=> NADP + avenasterol | EC 1.1.1.-; dG'0 -2.2 +/- 0.4 kcal/mol (eQuilibrator); MetaCyc RXN-11939
rxn22259 | RXN-11949.c | NAD + 4alpha-carboxy,4beta,14alpha-dimethyl-9beta,19-cyclo-5alpha-cholest-24-en-3beta-ol <=> NADH + CO2 + 4alpha,14alpha-dimethyl-9beta,19-cyclo-5alpha-cholest-24-en-3-one | EC 1.1.1.-; MetaCyc RXN-11949
rxn22272 | RXN-11959.c | NAD + 4alpha-carboxy-5alpha-cholesta-7,24-dien-3beta-ol <=> NADH + CO2 + 5alpha-cholesta-7,24-dien-3-one | EC 1.1.1.-; MetaCyc RXN-11959
rxn22297 | NDP-4-dehydro-2,6-dideoxy-alpha-D-glucose 3-ketoreductase | NADP + NDP-26-dideoxy-D-threo-4-hexulose <=> NADPH + H+ + NDP-4-dehydro-26-dideoxy-D-glucose | EC 1.1.1.-; MetaCyc RXN-11992
rxn22299 | NDP-4-keto-6-deoxyhexose 4-ketoreductase | NADP + NDP-L-digitoxose <=> NADPH + H+ + NDP-26-dideoxy-L-erythro-4-hexulose | EC 1.1.1.-; MetaCyc RXN-11994
rxn22311 | 1-hydroxy-2-phosphorylethylphosphonate dehydrogenase | NADH + 2 H+ + 1-keto-2-phosphorylethylphosphonate => NAD + 1-hydroxy-2-phosphorylethylphosphonate | EC 1.1.1.-; dG'0 -17.9 +/- 2.0 kcal/mol (dGPredictor); MetaCyc RXN-12009
rxn22377 | D-galactitol dehydrogenase | NAD + Dulcose <=> NADH + H+ + L-xylo-3-hexulose | EC 1.1.1.-; dG'0 6.4 +/- 0.5 kcal/mol (eQuilibrator); MetaCyc RXN-12079
rxn22391 | RXN-12105.c | H+ + 2,5-diketo-D-gluconate + NADH-P-OR-NOP <=> L-Sorbosonate + NAD-P-OR-NOP | EC 1.1.1.-; MetaCyc RXN-12105
rxn22393 | RXN-12106.c | H+ + L-Sorbosonate + NADH-P-OR-NOP <=> L-Idonate + NAD-P-OR-NOP | EC 1.1.1.-; MetaCyc RXN-12106
rxn22476 | RXN-12156.c | NADP + 22-Hydroxydocosanoate <=> NADPH + H+ + 22-Oxo-docosanoate | EC 1.1.1.-; dG'0 6.9 +/- 0.3 kcal/mol (eQuilibrator); MetaCyc RXN-12156
rxn22478 | (NADP+) L-rhamnofuranose 1-dehydrogenase | NADP + L-Rhamnofuranose <=> NADPH + H+ + L-Rhamno-1,4-lactone | EC 1.1.1.-, 1.1.1.377; dG'0 -2.2 +/- 0.5 kcal/mol (eQuilibrator); MetaCyc RXN-12158, RXN-15753; Rhea 42668, 42669, 42670, 42671
rxn22759 | RXN-12297.d | NADPH + H+ + (E)-2-penten-1-al <=> NADP + (E)-2-pentenol | EC 1.1.1.-; dG'0 -6.9 +/- 0.3 kcal/mol (eQuilibrator); MetaCyc ALCOHOL-DEHYDROGENASE-NADP+-RXN, RXN-12297; Rhea 66448, 66449, 66450, 66451; obsolete duplicate of rxn19091
rxn22760 | RXN-12299.d | NADPH + H+ + Leaf aldehyde <=> NADP + trans-2-hexenol | EC 1.1.1.-; dG'0 -6.9 +/- 0.3 kcal/mol (eQuilibrator); MetaCyc ALCOHOL-DEHYDROGENASE-NADP+-RXN, RXN-12299; Rhea 58424, 58425, 58426, 58427; obsolete duplicate of rxn19094
rxn22761 | RXN-12300.d | NADPH + H+ + 3-Hexenal <=> NADP + 3-Hexenol | EC 1.1.1.-; dG'0 -4.3 +/- 2.1 kcal/mol (dGPredictor); MetaCyc ALCOHOL-DEHYDROGENASE-NADP+-RXN, RXN-12300; obsolete duplicate of rxn19089
rxn22762 | RXN-12301.c | NADPH + H+ + (Z)-but-2-enal <=> NADP + (Z)-2-buten-1-ol | EC 1.1.1.-; dG'0 -6.9 +/- 0.3 kcal/mol (eQuilibrator); MetaCyc RXN-12301
rxn23014 | 13-cis-retinol dehydrogenase | NAD + 13-cis-Retinol <=> NADH + H+ + (2Z,4E,6E,8E)-3,7-dimethyl-9-(2,6,6-trimethylcyclohex-1-en-1-yl)nona-2,4,6,8-tetraenal | EC 1.1.1.-; dG'0 0.7 +/- 1.4 kcal/mol (openTECR); MetaCyc RXN-12577; Rhea 42056, 42057, 42058, 42059
rxn23029 | 4-hydroxybutanal dehydrogenase | H+ + 4-hydroxybutanal + NADH-P-OR-NOP <=> 1,4 butylene glycol + NAD-P-OR-NOP | EC 1.1.1.-; MetaCyc RXN-12595
rxn23068 | RXN-12641.c | NAD + DIHYDRO-SPHINGOSINE <=> NADH + H+ + 3-Dehydrosphinganine | EC 1.1.1.-; MetaCyc RXN-12641; not balanced as written (MI:H:1/R:-1)
rxn23069 | RXN-12641.r | NAD + DIHYDRO-SPHINGOSINE <=> NADH + H+ + 3-Dehydrosphinganine | EC 1.1.1.-; MetaCyc RXN-12641; not balanced as written (MI:H:1/R:-1); obsolete duplicate of rxn23068
rxn23104 | 3 beta-hydroxyglycycrrhetinate dehydrogenase | NADP + Enoxolone <=> NADPH + H+ + 3-Oxoglycyrrhetinate | EC 1.1.1.-; dG'0 2.2 +/- 0.4 kcal/mol (eQuilibrator); MetaCyc RXN-12687
rxn23105 | 3 beta-hydroxy-7,12-diketocholanate | NADP + 3 beta-hydroxy-7,12-diketocholanate <=> NADPH + H+ + Dehydrocholic acid | EC 1.1.1.-; dG'0 2.2 +/- 0.4 kcal/mol (eQuilibrator); MetaCyc RXN-12688
rxn23106 | lithocholate dehydrogenase | NADP + Lithocholate <=> NADPH + H+ + 3-Oxo-5beta-cholanate | EC 1.1.1.-; dG'0 2.2 +/- 0.4 kcal/mol (eQuilibrator); MetaCyc RXN-12689; Rhea 47496, 47497, 47498, 47499
rxn23182 | 3-oxo-24-ethyl-26-hydroxy-cholest-4-ene dehydrogenase | NAD + 3-oxo-24-ethyl-26-hydroxy-cholest-4-ene <=> NADH + H+ + 3-oxo-24-ethyl-26-al-cholest-4-ene | EC 1.1.1.-; dG'0 6.9 +/- 0.3 kcal/mol (eQuilibrator); MetaCyc RXN-12787
rxn23199 | 3-oxocholest-4-en-26-ol 26-dehydrogenase | NAD + 3-oxocholest-4-en-26-ol <=> NADH + H+ + 3-oxocholest-4-en-26-al | EC 1.1.1.-; dG'0 6.9 +/- 0.3 kcal/mol (eQuilibrator); MetaCyc RXN-12850
rxn23252 | dTDP-4-oxo-2,6-dideoxy-D-glucose 4-ketoreductase (dTDP-D-olivose producing) | NADP + dTDP-D-olivose <=> NADPH + H+ + dTDP-4-oxo-2,6-dideoxy-alpha-D-glucose | EC 1.1.1.-; dG'0 2.2 +/- 0.4 kcal/mol (eQuilibrator); MetaCyc RXN-12921
rxn23254 | dTDP-4,6-dihydroxy-2-methyloxan-3-one 4-ketoreductase | NADP + dTDP-L-olivose <=> NADPH + H+ + dTDP-4-dehydro-2,6-dideoxy-beta-L-galactose | EC 1.1.1.-; dG'0 2.2 +/- 0.4 kcal/mol (eQuilibrator); MetaCyc RXN-12929
rxn23255 | dTDP-4-oxo-2,6-dideoxy-D-glucose 4-ketoreductase (dTDP-D-oliose producing) | NADP + dTDP-beta-D-oliose <=> NADPH + H+ + dTDP-4-oxo-2,6-dideoxy-alpha-D-glucose | EC 1.1.1.-; dG'0 2.2 +/- 0.4 kcal/mol (eQuilibrator); MetaCyc RXN-12930
rxn23257 | dTDP-(2R,4S,6S)-4,6-dihydroxy-2,4-dimethyloxan-3-one 4-ketoreductase | NADP + dTDP-beta-D-mycarose <=> NADPH + H+ + dTDP-(2R,4S,6S)-4,6-dihydroxy-2,4-dimethyloxan-3-one | EC 1.1.1.-; dG'0 2.2 +/- 0.4 kcal/mol (eQuilibrator); MetaCyc RXN-12932
rxn23258 | dTDP-4-dehydro-3-methyl-2,6-dideoxy-alpha-L-galactose 4-ketoreductase | NADP + dTDP-beta-L-mycarose <=> NADPH + H+ + dTDP-(2S,4R,6S)-4,6-dihydroxy-2,4-dimethyloxan-3-one | EC 1.1.1.-; dG'0 2.2 +/- 0.4 kcal/mol (eQuilibrator); MetaCyc RXN-12935